Pathway figure: Inhibition and potential treatment of colorectal cancer by natural compounds via various signaling pathways
Paper: Inhibition and potential treatment of colorectal cancer by natural compounds via various signaling pathways. Mingchuan Wang, et al. Front Oncol. 2022;12:956793. PMC9496650, F2
Text mining of the figure suggests these Homo sapiens genes: APC, AXIN1, CTNNB1, GSK3B
Text mining of the figure suggests these Mus musculus genes: Apc, Axin1, Ctnnb1, Gsk3b

Caption: Natural compounds act on the key nodes of the Wnt/β-catenin signaling pathway.
